RHEA:14513: asparaginyl-tRNA synthase (glutamine-hydrolyzing) (part 1 of 3)

Enzyme classification: EC 6.3.5.6, asparaginyl-tRNA synthase (glutamine-hydrolyzing)
Equation: L-aspartyl-tRNA(Asn) + L-glutamine + ATP + H2O = L-asparaginyl-tRNA(Asn) + L-glutamate + ADP + phosphate + 2 H(+)
Participants:
- L-aspartyl-tRNA(Asn): GENERIC:9677; reactive part 3'-O-adenylyl -L-aspartate group (CHEBI:78516)
- L-glutamine [L-glutamine zwitterion]: CHEBI:58359; formula C5H10N2O3, charge 0; SMILES NC(=O)CC[C@H]([NH3+])C(=O)[O-]
- ATP [ATP(4−)]: CHEBI:30616; formula C10H12N5O13P3, charge -4; SMILES Nc1ncnc2c1ncn2[C@@H]1O[C@H](COP(=O)([O-])OP(=O)([O-])OP(=O)([O-])[O-])[C@@H](O)[C@H]1O
- H2O [water]: CHEBI:15377; formula H2O, charge 0; SMILES O
- L-asparaginyl-tRNA(Asn): GENERIC:9674; reactive part 3'-(L-asparaginyl)adenylyl group (CHEBI:78515)
- L-glutamate [L-glutamate(1−)]: CHEBI:29985; formula C5H8NO4, charge -1; SMILES [NH3+][C@@H](CCC(=O)[O-])C(=O)[O-]
- ADP [ADP(3−)]: CHEBI:456216; formula C10H12N5O10P2, charge -3; SMILES Nc1ncnc2c1ncn2[C@@H]1O[C@H](COP(=O)([O-])OP(=O)([O-])[O-])[C@@H](O)[C@H]1O
- phosphate [hydrogenphosphate]: CHEBI:43474; formula HO4P, charge -2; SMILES O=P([O-])([O-])O
- 2 x H(+) [hydron]: CHEBI:15378; formula H, charge 1; SMILES [H+]
Reaction SMILES (left to right): *P(=O)([O-])OC[C@H]1O[C@@H](N2C=NC3=C2N=CN=C3N)[C@H](O)[C@@H]1OC(=O)[C@@H]([NH3+])CC(=O)[O-].NC(=O)CC[C@H]([NH3+])C(=O)[O-].NC1=NC=NC2=C1N=CN2[C@@H]1O[C@H](COP(=O)([O-])OP(=O)([O-])OP(=O)([O-])[O-])[C@@H](O)[C@H]1O.[H]O[H]>>*P(=O)([O-])OC[C@H]1O[C@@H](N2C=NC3=C2N=CN=C3N)[C@H](O)[C@@H]1OC(=O)[C@@H](N)CC(N)=O.[NH3+][C@@H](CCC(=O)[O-])C(=O)[O-].NC1=NC=NC2=C1N=CN2[C@@H]1O[C@H](COP(=O)([O-])OP(=O)([O-])[O-])[C@@H](O)[C@H]1O.O=P([O-])([O-])O.[H+].[H+]
Status: approved, chemically balanced.
Gene Ontology function: GO:0050566 asparaginyl-tRNA synthase (glutamine-hydrolyzing) activity
Cross-references: MetaCyc 6.3.5.6-RXN; KEGG R04212
Comment: Multi-step reaction: RHEA:15889 + RHEA:57916 + RHEA:57920

Enzymes curated in Swiss-Prot (567 proteins, 562 organisms):
- Bacillus subtilis (strain 168): gatB, Aspartyl/glutamyl-tRNA(Asn/Gln) amidotransferase subunit B (O30509; experimental; PMID:9789001)
- Deinococcus radiodurans (strain ATCC 13939 / DSM 20539 / JCM 16871 / CCUG 27074 / LMG 4051 / NBRC 15346 / NCIMB 9279 / VKM B-1422 / R1): gatB, Aspartyl/glutamyl-tRNA(Asn/Gln) amidotransferase subunit B (Q9RRD7; experimental; PMID:9789001)
- Acaryochloris marina (strain MBIC 11017): gatB, Aspartyl/glutamyl-tRNA(Asn/Gln) amidotransferase subunit B (B0BZQ6; by sequence model)
- Acidiphilium cryptum (strain JF-5): gatB, Aspartyl/glutamyl-tRNA(Asn/Gln) amidotransferase subunit B (A5FWV7; by sequence model)
- Acinetobacter baylyi (strain ATCC 33305 / BD413 / ADP1): gatB, Aspartyl/glutamyl-tRNA(Asn/Gln) amidotransferase subunit B (Q6FDY4; by sequence model)
- Aeropyrum pernix (strain ATCC 700893 / DSM 11879 / JCM 9820 / NBRC 100138 / K1): gatB, Aspartyl/glutamyl-tRNA(Asn/Gln) amidotransferase subunit B (Q9YB79; by sequence model)
- Afipia carboxidovorans (strain ATCC 49405 / DSM 1227 / KCTC 32145 / OM5) (Oligotropha carboxidovorans): gatB, Aspartyl/glutamyl-tRNA(Asn/Gln) amidotransferase subunit B (B6JFW6; by sequence model)
- Agathobacter rectalis (strain ATCC 33656 / DSM 3377 / JCM 17463 / KCTC 5835 / VPI 0990) (Eubacterium rectale): gatB, Aspartyl/glutamyl-tRNA(Asn/Gln) amidotransferase subunit B (C4ZHC0; by sequence model)
- Agrobacterium fabrum (strain C58 / ATCC 33970) (Agrobacterium tumefaciens (strain C58)): gatB, Aspartyl/glutamyl-tRNA(Asn/Gln) amidotransferase subunit B (Q8UFS3; by sequence model)
- Albidiferax ferrireducens (strain ATCC BAA-621 / DSM 15236 / T118) (Rhodoferax ferrireducens): gatB, Aspartyl/glutamyl-tRNA(Asn/Gln) amidotransferase subunit B (Q21RH8; by sequence model)
- Alcanivorax borkumensis (strain ATCC 700651 / DSM 11573 / NCIMB 13689 / SK2): gatB, Aspartyl/glutamyl-tRNA(Asn/Gln) amidotransferase subunit B (Q0VS73; by sequence model)
- Alkalilimnicola ehrlichii (strain ATCC BAA-1101 / DSM 17681 / MLHE-1): gatB, Aspartyl/glutamyl-tRNA(Asn/Gln) amidotransferase subunit B (Q0ACB6; by sequence model)
- Anaeromyxobacter dehalogenans (strain 2CP-C): gatB, Aspartyl/glutamyl-tRNA(Asn/Gln) amidotransferase subunit B (Q2IH95; by sequence model)
- Anaeromyxobacter dehalogenans (strain ATCC BAA-258 / DSM 21875 / 2CP-1): gatB, Aspartyl/glutamyl-tRNA(Asn/Gln) amidotransferase subunit B (B8JBQ0; by sequence model)
- Anaeromyxobacter sp. (strain Fw109-5): gatB, Aspartyl/glutamyl-tRNA(Asn/Gln) amidotransferase subunit B (A7HIG8; by sequence model)
- Anaeromyxobacter sp. (strain K): gatB, Aspartyl/glutamyl-tRNA(Asn/Gln) amidotransferase subunit B (B4UIV0; by sequence model)
- Anaplasma marginale (strain Florida): gatB, Aspartyl/glutamyl-tRNA(Asn/Gln) amidotransferase subunit B (B9KI71; by sequence model)
- Anaplasma marginale (strain St. Maries): gatB, Aspartyl/glutamyl-tRNA(Asn/Gln) amidotransferase subunit B (Q5PB50; by sequence model)
- Anaplasma phagocytophilum (strain HZ): gatB, Aspartyl/glutamyl-tRNA(Asn/Gln) amidotransferase subunit B (Q2GKN0; by sequence model)
- Aquifex aeolicus (strain VF5): gatB, Aspartyl/glutamyl-tRNA(Asn/Gln) amidotransferase subunit B (O66766; by sequence model)
- Archaeoglobus fulgidus (strain ATCC 49558 / DSM 4304 / JCM 9628 / NBRC 100126 / VC-16): gatB, Aspartyl/glutamyl-tRNA(Asn/Gln) amidotransferase subunit B (O28164; by sequence model)
- Aromatoleum aromaticum (strain DSM 19018 / LMG 30748 / EbN1) (Azoarcus sp. (strain EbN1)): gatB, Aspartyl/glutamyl-tRNA(Asn/Gln) amidotransferase subunit B (Q5P4D1; by sequence model)
- Arthrobacter sp. (strain FB24): gatB, Aspartyl/glutamyl-tRNA(Asn/Gln) amidotransferase subunit B (A0JUI2; by sequence model)
- Azoarcus olearius: gatB, Aspartyl/glutamyl-tRNA(Asn/Gln) amidotransferase subunit B (A1K1T3; by sequence model)
- Azorhizobium caulinodans (strain ATCC 43989 / DSM 5975 / JCM 20966 / LMG 6465 / NBRC 14845 / NCIMB 13405 / ORS 571): gatB, Aspartyl/glutamyl-tRNA(Asn/Gln) amidotransferase subunit B (A8ICV0; by sequence model)
- Azotobacter vinelandii (strain DJ / ATCC BAA-1303): gatB, Aspartyl/glutamyl-tRNA(Asn/Gln) amidotransferase subunit B (C1DQ36; by sequence model)
- Bacillus anthracis: gatB, Aspartyl/glutamyl-tRNA(Asn/Gln) amidotransferase subunit B (Q81ZE7; by sequence model)
- Bacillus anthracis (strain A0248): gatB, Aspartyl/glutamyl-tRNA(Asn/Gln) amidotransferase subunit B (C3PBQ5; by sequence model)
- Bacillus anthracis (strain CDC 684 / NRRL 3495): gatB, Aspartyl/glutamyl-tRNA(Asn/Gln) amidotransferase subunit B (C3L560; by sequence model)
- Bacillus cereus (strain 03BB102): gatB, Aspartyl/glutamyl-tRNA(Asn/Gln) amidotransferase subunit B (C1EV89; by sequence model)
- Bacillus cereus (strain AH187): gatB, Aspartyl/glutamyl-tRNA(Asn/Gln) amidotransferase subunit B (B7HSY1; by sequence model)
- Bacillus cereus (strain AH820): gatB, Aspartyl/glutamyl-tRNA(Asn/Gln) amidotransferase subunit B (B7JMB3; by sequence model)
- Bacillus cereus (strain ATCC 10987 / NRS 248): gatB, Aspartyl/glutamyl-tRNA(Asn/Gln) amidotransferase subunit B (Q73EK7; by sequence model)
- Bacillus cereus (strain ATCC 14579 / DSM 31 / CCUG 7414 / JCM 2152 / NBRC 15305 / NCIMB 9373 / NCTC 2599 / NRRL B-3711): gatB, Aspartyl/glutamyl-tRNA(Asn/Gln) amidotransferase subunit B (Q81IN2; by sequence model)
- Bacillus cereus (strain B4264): gatB, Aspartyl/glutamyl-tRNA(Asn/Gln) amidotransferase subunit B (B7H4W3; by sequence model)
- Bacillus cereus (strain G9842): gatB, Aspartyl/glutamyl-tRNA(Asn/Gln) amidotransferase subunit B (B7IUY0; by sequence model)
- Bacillus cereus (strain Q1): gatB, Aspartyl/glutamyl-tRNA(Asn/Gln) amidotransferase subunit B (B9J1N1; by sequence model)
- Bacillus cereus (strain ZK / E33L): gatB, Aspartyl/glutamyl-tRNA(Asn/Gln) amidotransferase subunit B (Q63GQ9; by sequence model)
- Bacillus cytotoxicus (strain DSM 22905 / CIP 110041 / 391-98 / NVH 391-98): gatB, Aspartyl/glutamyl-tRNA(Asn/Gln) amidotransferase subunit B (A7GKK4; by sequence model)
- Bacillus licheniformis (strain ATCC 14580 / DSM 13 / JCM 2505 / CCUG 7422 / NBRC 12200 / NCIMB 9375 / NCTC 10341 / NRRL NRS-1264 / Gibson 46): gatB, Aspartyl/glutamyl-tRNA(Asn/Gln) amidotransferase subunit B (Q65MP7; by sequence model)
- Bacillus mycoides (strain KBAB4) (Bacillus weihenstephanensis): gatB, Aspartyl/glutamyl-tRNA(Asn/Gln) amidotransferase subunit B (A9VRH8; by sequence model)
- Bacillus pumilus (strain SAFR-032): gatB, Aspartyl/glutamyl-tRNA(Asn/Gln) amidotransferase subunit B (A8FAS1; by sequence model)
- Bacillus thuringiensis (strain Al Hakam): gatB, Aspartyl/glutamyl-tRNA(Asn/Gln) amidotransferase subunit B (A0R922; by sequence model)
- Bacillus thuringiensis subsp. konkukian (strain 97-27): gatB, Aspartyl/glutamyl-tRNA(Asn/Gln) amidotransferase subunit B (Q6HP80; by sequence model)
- Bacillus velezensis (strain DSM 23117 / BGSC 10A6 / LMG 26770 / FZB42) (Bacillus amyloliquefaciens subsp. plantarum): gatB, Aspartyl/glutamyl-tRNA(Asn/Gln) amidotransferase subunit B (A7Z268; by sequence model)
- Bartonella bacilliformis (strain ATCC 35685 / KC583 / Herrer 020/F12,63): gatB, Aspartyl/glutamyl-tRNA(Asn/Gln) amidotransferase subunit B (A1USB4; by sequence model)
- Bartonella henselae (strain ATCC 49882 / DSM 28221 / CCUG 30454 / Houston 1) (Rochalimaea henselae): gatB, Aspartyl/glutamyl-tRNA(Asn/Gln) amidotransferase subunit B (Q6G3Y7; by sequence model)
- Bartonella quintana (strain Toulouse) (Rochalimaea quintana): gatB, Aspartyl/glutamyl-tRNA(Asn/Gln) amidotransferase subunit B (Q6FZK7; by sequence model)
- Bartonella tribocorum (strain DSM 28219 / CCUG 45778 / CIP 105476 / IBS 506): gatB, Aspartyl/glutamyl-tRNA(Asn/Gln) amidotransferase subunit B (A9ISC3; by sequence model)
- Bdellovibrio bacteriovorus (strain ATCC 15356 / DSM 50701 / NCIMB 9529 / HD100): gatB, Aspartyl/glutamyl-tRNA(Asn/Gln) amidotransferase subunit B (P61341; by sequence model)
- Beijerinckia indica subsp. indica (strain ATCC 9039 / DSM 1715 / NCIMB 8712): gatB, Aspartyl/glutamyl-tRNA(Asn/Gln) amidotransferase subunit B (B2IEA3; by sequence model)
- Bifidobacterium animalis subsp. lactis (strain AD011): gatB, Aspartyl/glutamyl-tRNA(Asn/Gln) amidotransferase subunit B (B8DSI2; by sequence model)
- Bifidobacterium longum (strain DJO10A): gatB, Aspartyl/glutamyl-tRNA(Asn/Gln) amidotransferase subunit B (B3DU31; by sequence model)
- Bifidobacterium longum (strain NCC 2705): gatB, Aspartyl/glutamyl-tRNA(Asn/Gln) amidotransferase subunit B (Q8G769; by sequence model)
- Bifidobacterium longum subsp. infantis (strain ATCC 15697 / DSM 20088 / JCM 1222 / NCTC 11817 / S12): gatB, Aspartyl/glutamyl-tRNA(Asn/Gln) amidotransferase subunit B (B7GTU7; by sequence model)
- Bordetella avium (strain 197N): gatB, Aspartyl/glutamyl-tRNA(Asn/Gln) amidotransferase subunit B (Q2KU71; by sequence model)
- Bordetella bronchiseptica (strain ATCC BAA-588 / NCTC 13252 / RB50) (Alcaligenes bronchisepticus): gatB, Aspartyl/glutamyl-tRNA(Asn/Gln) amidotransferase subunit B (Q7WEV0; by sequence model)
- Bordetella parapertussis (strain 12822 / ATCC BAA-587 / NCTC 13253): gatB, Aspartyl/glutamyl-tRNA(Asn/Gln) amidotransferase subunit B (Q7W3H6; by sequence model)
- Bordetella pertussis (strain Tohama I / ATCC BAA-589 / NCTC 13251): gatB, Aspartyl/glutamyl-tRNA(Asn/Gln) amidotransferase subunit B (Q7VSN3; by sequence model)
- Bordetella petrii (strain ATCC BAA-461 / DSM 12804 / CCUG 43448 / CIP 107267 / Se-1111R): gatB, Aspartyl/glutamyl-tRNA(Asn/Gln) amidotransferase subunit B (A9I0H0; by sequence model)
- Borrelia duttonii (strain Ly): gatB, Aspartyl/glutamyl-tRNA(Asn/Gln) amidotransferase subunit B (B5RLS6; by sequence model)
- Borrelia garinii subsp. bavariensis (strain ATCC BAA-2496 / DSM 23469 / PBi) (Borreliella bavariensis): gatB, Aspartyl/glutamyl-tRNA(Asn/Gln) amidotransferase subunit B (Q661S6; by sequence model)
- Borrelia hermsii (strain HS1 / DAH): gatB, Aspartyl/glutamyl-tRNA(Asn/Gln) amidotransferase subunit B (B2S048; by sequence model)
- Borrelia recurrentis (strain A1): gatB, Aspartyl/glutamyl-tRNA(Asn/Gln) amidotransferase subunit B (B5RRF5; by sequence model)
- Borrelia turicatae (strain 91E135): gatB, Aspartyl/glutamyl-tRNA(Asn/Gln) amidotransferase subunit B (A1QZD3; by sequence model)
- Borreliella afzelii (strain PKo) (Borrelia afzelii): gatB, Aspartyl/glutamyl-tRNA(Asn/Gln) amidotransferase subunit B (Q0SNH1; by sequence model)
- Borreliella burgdorferi (strain ATCC 35210 / DSM 4680 / CIP 102532 / B31) (Borrelia burgdorferi): gatB, Aspartyl/glutamyl-tRNA(Asn/Gln) amidotransferase subunit B (O51316; by sequence model); gatC, Glutamyl-tRNA(Gln) amidotransferase subunit C (O51318)
- Borreliella burgdorferi (strain ZS7) (Borrelia burgdorferi): gatB, Aspartyl/glutamyl-tRNA(Asn/Gln) amidotransferase subunit B (B7J1R6; by sequence model)
- Brachyspira hyodysenteriae (strain ATCC 49526 / WA1): gatB, Aspartyl/glutamyl-tRNA(Asn/Gln) amidotransferase subunit B (C0R214; by sequence model)
- Bradyrhizobium diazoefficiens (strain JCM 10833 / BCRC 13528 / IAM 13628 / NBRC 14792 / USDA 110): gatB, Aspartyl/glutamyl-tRNA(Asn/Gln) amidotransferase subunit B (Q89K31; by sequence model)
- Bradyrhizobium sp. (strain BTAi1 / ATCC BAA-1182): gatB, Aspartyl/glutamyl-tRNA(Asn/Gln) amidotransferase subunit B (A5EKP2; by sequence model)
- Brevibacillus brevis (strain 47 / JCM 6285 / NBRC 100599): gatB, Aspartyl/glutamyl-tRNA(Asn/Gln) amidotransferase subunit B (C0Z4E5; by sequence model)
- Brucella abortus (strain 2308): gatB, Aspartyl/glutamyl-tRNA(Asn/Gln) amidotransferase subunit B (Q2YNL2; by sequence model)
- Brucella abortus (strain S19): gatB, Aspartyl/glutamyl-tRNA(Asn/Gln) amidotransferase subunit B (B2S5D2; by sequence model)
- Brucella abortus biovar 1 (strain 9-941): gatB, Aspartyl/glutamyl-tRNA(Asn/Gln) amidotransferase subunit B (Q57DK8; by sequence model)
- Brucella anthropi (strain ATCC 49188 / DSM 6882 / CCUG 24695 / JCM 21032 / LMG 3331 / NBRC 15819 / NCTC 12168 / Alc 37) (Ochrobactrum anthropi): gatB, Aspartyl/glutamyl-tRNA(Asn/Gln) amidotransferase subunit B (A6X191; by sequence model)
- Brucella canis (strain ATCC 23365 / NCTC 10854 / RM-666): gatB, Aspartyl/glutamyl-tRNA(Asn/Gln) amidotransferase subunit B (A9MAS2; by sequence model)
- Brucella melitensis biotype 1 (strain ATCC 23456 / CCUG 17765 / NCTC 10094 / 16M): gatB, Aspartyl/glutamyl-tRNA(Asn/Gln) amidotransferase subunit B (P64197; by sequence model)
- Brucella melitensis biotype 2 (strain ATCC 23457): gatB, Aspartyl/glutamyl-tRNA(Asn/Gln) amidotransferase subunit B (C0RIN3; by sequence model)
- Brucella ovis (strain ATCC 25840 / 63/290 / NCTC 10512): gatB, Aspartyl/glutamyl-tRNA(Asn/Gln) amidotransferase subunit B (A5VQ81; by sequence model)
- Brucella suis (strain ATCC 23445 / NCTC 10510): gatB, Aspartyl/glutamyl-tRNA(Asn/Gln) amidotransferase subunit B (B0CLM5; by sequence model)
- Brucella suis biovar 1 (strain 1330): gatB, Aspartyl/glutamyl-tRNA(Asn/Gln) amidotransferase subunit B (P64198; by sequence model)
- Burkholderia ambifaria (strain ATCC BAA-244 / DSM 16087 / CCUG 44356 / LMG 19182 / AMMD) (Burkholderia cepacia (strain AMMD)): gatB, Aspartyl/glutamyl-tRNA(Asn/Gln) amidotransferase subunit B (Q0BAV5; by sequence model)
- Burkholderia ambifaria (strain MC40-6): gatB, Aspartyl/glutamyl-tRNA(Asn/Gln) amidotransferase subunit B (B1YPV7; by sequence model)
- Burkholderia cenocepacia (strain ATCC BAA-245 / DSM 16553 / LMG 16656 / NCTC 13227 / J2315 / CF5610) (Burkholderia cepacia (strain J2315)): gatB, Aspartyl/glutamyl-tRNA(Asn/Gln) amidotransferase subunit B (B4E7X7; by sequence model)
- Burkholderia cenocepacia (strain HI2424): gatB, Aspartyl/glutamyl-tRNA(Asn/Gln) amidotransferase subunit B (A0KBH8; by sequence model)
- Burkholderia lata (strain ATCC 17760 / DSM 23089 / LMG 22485 / NCIMB 9086 / R18194 / 383): gatB, Aspartyl/glutamyl-tRNA(Asn/Gln) amidotransferase subunit B (Q39BW4; by sequence model)
- Burkholderia mallei (strain ATCC 23344): gatB, Aspartyl/glutamyl-tRNA(Asn/Gln) amidotransferase subunit B (Q62MR3; by sequence model)
- Burkholderia mallei (strain NCTC 10229): gatB, Aspartyl/glutamyl-tRNA(Asn/Gln) amidotransferase subunit B (A2S8J0; by sequence model)
- Burkholderia mallei (strain NCTC 10247): gatB, Aspartyl/glutamyl-tRNA(Asn/Gln) amidotransferase subunit B (A3MNR7; by sequence model)
- Burkholderia mallei (strain SAVP1): gatB, Aspartyl/glutamyl-tRNA(Asn/Gln) amidotransferase subunit B (A1V775; by sequence model)
- Burkholderia multivorans (strain ATCC 17616 / 249): gatB, Aspartyl/glutamyl-tRNA(Asn/Gln) amidotransferase subunit B (A9AC50; by sequence model)
- Burkholderia orbicola (strain AU 1054): gatB, Aspartyl/glutamyl-tRNA(Asn/Gln) amidotransferase subunit B (Q1BSL3; by sequence model)
- Burkholderia orbicola (strain MC0-3): gatB, Aspartyl/glutamyl-tRNA(Asn/Gln) amidotransferase subunit B (B1K0H6; by sequence model)
- Burkholderia pseudomallei (strain 1106a): gatB, Aspartyl/glutamyl-tRNA(Asn/Gln) amidotransferase subunit B (A3NQ46; by sequence model)
- Burkholderia pseudomallei (strain 1710b): gatB, Aspartyl/glutamyl-tRNA(Asn/Gln) amidotransferase subunit B (Q3JXC0; by sequence model)
- Burkholderia pseudomallei (strain 668): gatB, Aspartyl/glutamyl-tRNA(Asn/Gln) amidotransferase subunit B (A3N4F5; by sequence model)
- Burkholderia pseudomallei (strain K96243): gatB, Aspartyl/glutamyl-tRNA(Asn/Gln) amidotransferase subunit B (Q63YJ8; by sequence model)
- Burkholderia thailandensis (strain ATCC 700388 / DSM 13276 / CCUG 48851 / CIP 106301 / E264): gatB, Aspartyl/glutamyl-tRNA(Asn/Gln) amidotransferase subunit B (Q2T292; by sequence model)
- Burkholderia vietnamiensis (strain G4 / LMG 22486) (Burkholderia cepacia (strain R1808)): gatB, Aspartyl/glutamyl-tRNA(Asn/Gln) amidotransferase subunit B (A4JIS9; by sequence model)
- Caldanaerobacter subterraneus subsp. tengcongensis (strain DSM 15242 / JCM 11007 / NBRC 100824 / MB4) (Thermoanaerobacter tengcongensis): gatB, Aspartyl/glutamyl-tRNA(Asn/Gln) amidotransferase subunit B (Q8RC39; by sequence model)
- Caldicellulosiruptor bescii (strain ATCC BAA-1888 / DSM 6725 / KCTC 15123 / Z-1320) (Anaerocellum thermophilum): gatB, Aspartyl/glutamyl-tRNA(Asn/Gln) amidotransferase subunit B (B9MQ85; by sequence model)
- Caldicellulosiruptor saccharolyticus (strain ATCC 43494 / DSM 8903 / Tp8T 6331): gatB, Aspartyl/glutamyl-tRNA(Asn/Gln) amidotransferase subunit B (A4XHY9; by sequence model)
- Campylobacter curvus (strain 525.92): gatB, Aspartyl/glutamyl-tRNA(Asn/Gln) amidotransferase subunit B (A7GYS1; by sequence model)
- Campylobacter fetus subsp. fetus (strain 82-40): gatB, Aspartyl/glutamyl-tRNA(Asn/Gln) amidotransferase subunit B (A0RP16; by sequence model)
- Campylobacter hominis (strain ATCC BAA-381 / DSM 21671 / CCUG 45161 / LMG 19568 / NCTC 13146 / CH001A): gatB, Aspartyl/glutamyl-tRNA(Asn/Gln) amidotransferase subunit B (A7I1W4; by sequence model)
- Campylobacter jejuni (strain RM1221): gatB, Aspartyl/glutamyl-tRNA(Asn/Gln) amidotransferase subunit B (Q5HTR7; by sequence model)
- Campylobacter jejuni subsp. doylei (strain ATCC BAA-1458 / RM4099 / 269.97): gatB, Aspartyl/glutamyl-tRNA(Asn/Gln) amidotransferase subunit B (A7H2I0; by sequence model)
- Campylobacter jejuni subsp. jejuni serotype O:2 (strain ATCC 700819 / NCTC 11168): gatB, Aspartyl/glutamyl-tRNA(Asn/Gln) amidotransferase subunit B (Q9PN98; by sequence model)
- Campylobacter jejuni subsp. jejuni serotype O:23/36 (strain 81-176): gatB, Aspartyl/glutamyl-tRNA(Asn/Gln) amidotransferase subunit B (A1W0I1; by sequence model)
- Campylobacter jejuni subsp. jejuni serotype O:6 (strain 81116 / NCTC 11828): gatB, Aspartyl/glutamyl-tRNA(Asn/Gln) amidotransferase subunit B (A8FMQ3; by sequence model)
- Carboxydothermus hydrogenoformans (strain ATCC BAA-161 / DSM 6008 / Z-2901): gatB, Aspartyl/glutamyl-tRNA(Asn/Gln) amidotransferase subunit B (Q3AD35; by sequence model)
- Caulobacter vibrioides (strain ATCC 19089 / CIP 103742 / CB 15) (Caulobacter crescentus): gatB, Aspartyl/glutamyl-tRNA(Asn/Gln) amidotransferase subunit B (Q9A5L1; by sequence model)
- Cellvibrio japonicus (strain Ueda107) (Pseudomonas fluorescens subsp. cellulosa): gatB, Aspartyl/glutamyl-tRNA(Asn/Gln) amidotransferase subunit B (B3PC09; by sequence model)
- Cereibacter sphaeroides (strain ATCC 17023 / DSM 158 / JCM 6121 / CCUG 31486 / LMG 2827 / NBRC 12203 / NCIMB 8253 / ATH 2.4.1.) (Rhodobacter sphaeroides): gatB, Aspartyl/glutamyl-tRNA(Asn/Gln) amidotransferase subunit B (Q3J4Z8; by sequence model)
- Cereibacter sphaeroides (strain ATCC 17025 / ATH 2.4.3) (Rhodobacter sphaeroides): gatB, Aspartyl/glutamyl-tRNA(Asn/Gln) amidotransferase subunit B (A4WX55; by sequence model)
- Cereibacter sphaeroides (strain ATCC 17029 / ATH 2.4.9) (Rhodobacter sphaeroides): gatB, Aspartyl/glutamyl-tRNA(Asn/Gln) amidotransferase subunit B (A3PHJ3; by sequence model)
- Cereibacter sphaeroides (strain KD131 / KCTC 12085) (Rhodobacter sphaeroides): gatB, Aspartyl/glutamyl-tRNA(Asn/Gln) amidotransferase subunit B (B9KMT6; by sequence model)
- Chelativorans sp. (strain BNC1): gatB, Aspartyl/glutamyl-tRNA(Asn/Gln) amidotransferase subunit B (Q11HL0; by sequence model)
- Chlamydia abortus (strain DSM 27085 / S26/3) (Chlamydophila abortus): gatB, Aspartyl/glutamyl-tRNA(Asn/Gln) amidotransferase subunit B (Q5L6I8; by sequence model)
- Chlamydia caviae (strain ATCC VR-813 / DSM 19441 / 03DC25 / GPIC) (Chlamydophila caviae): gatB, Aspartyl/glutamyl-tRNA(Asn/Gln) amidotransferase subunit B (Q823W6; by sequence model)
- Chlamydia felis (strain Fe/C-56) (Chlamydophila felis): gatB, Aspartyl/glutamyl-tRNA(Asn/Gln) amidotransferase subunit B (Q253Q2; by sequence model)
- Chlamydia muridarum (strain MoPn / Nigg): gatB, Aspartyl/glutamyl-tRNA(Asn/Gln) amidotransferase subunit B (Q9PL36; by sequence model)
- Chlamydia pneumoniae (Chlamydophila pneumoniae): gatB, Aspartyl/glutamyl-tRNA(Asn/Gln) amidotransferase subunit B (Q9Z9G6; by sequence model)
- Chlamydia trachomatis serovar A (strain ATCC VR-571B / DSM 19440 / HAR-13): gatB, Aspartyl/glutamyl-tRNA(Asn/Gln) amidotransferase subunit B (Q3KN18; by sequence model)
- Chlamydia trachomatis serovar D (strain ATCC VR-885 / DSM 19411 / UW-3/Cx): gatB, Aspartyl/glutamyl-tRNA(Asn/Gln) amidotransferase subunit B (O84007; by sequence model)
- Chlamydia trachomatis serovar L2 (strain ATCC VR-902B / DSM 19102 / 434/Bu): gatB, Aspartyl/glutamyl-tRNA(Asn/Gln) amidotransferase subunit B (B0B9B1; by sequence model)
- Chlamydia trachomatis serovar L2b (strain UCH-1/proctitis): gatB, Aspartyl/glutamyl-tRNA(Asn/Gln) amidotransferase subunit B (B0BAZ0; by sequence model)
- Chlorobaculum parvum (strain DSM 263 / NCIMB 8327) (Chlorobium vibrioforme subsp. thiosulfatophilum): gatB, Aspartyl/glutamyl-tRNA(Asn/Gln) amidotransferase subunit B (B3QRD6; by sequence model)
- Chlorobaculum tepidum (strain ATCC 49652 / DSM 12025 / NBRC 103806 / TLS) (Chlorobium tepidum): gatB, Aspartyl/glutamyl-tRNA(Asn/Gln) amidotransferase subunit B (Q8KAE8; by sequence model)
- Chlorobium chlorochromatii (strain CaD3): gatB, Aspartyl/glutamyl-tRNA(Asn/Gln) amidotransferase subunit B (Q3APF2; by sequence model)
- Chlorobium limicola (strain DSM 245 / NBRC 103803 / 6330): gatB, Aspartyl/glutamyl-tRNA(Asn/Gln) amidotransferase subunit B (B3EHE8; by sequence model)
- Chlorobium luteolum (strain DSM 273 / BCRC 81028 / 2530) (Pelodictyon luteolum): gatB, Aspartyl/glutamyl-tRNA(Asn/Gln) amidotransferase subunit B (Q3B6H8; by sequence model)
- Chlorobium phaeobacteroides (strain BS1): gatB, Aspartyl/glutamyl-tRNA(Asn/Gln) amidotransferase subunit B (B3EP77; by sequence model)
- Chlorobium phaeobacteroides (strain DSM 266 / SMG 266 / 2430): gatB, Aspartyl/glutamyl-tRNA(Asn/Gln) amidotransferase subunit B (A1BJ58; by sequence model)
- Chloroherpeton thalassium (strain ATCC 35110 / GB-78): gatB, Aspartyl/glutamyl-tRNA(Asn/Gln) amidotransferase subunit B (B3QTR8; by sequence model)
- Chromobacterium violaceum (strain ATCC 12472 / DSM 30191 / JCM 1249 / CCUG 213 / NBRC 12614 / NCIMB 9131 / NCTC 9757 / MK): gatB, Aspartyl/glutamyl-tRNA(Asn/Gln) amidotransferase subunit B (Q7NPY8; by sequence model)
- Citrifermentans bemidjiense (strain ATCC BAA-1014 / DSM 16622 / JCM 12645 / Bem) (Geobacter bemidjiensis): gatB, Aspartyl/glutamyl-tRNA(Asn/Gln) amidotransferase subunit B (B5ED20; by sequence model)
- Clavibacter michiganensis subsp. michiganensis (strain NCPPB 382): gatB, Aspartyl/glutamyl-tRNA(Asn/Gln) amidotransferase subunit B (A5CQV0; by sequence model)
- Clavibacter sepedonicus (Clavibacter michiganensis subsp. sepedonicus): gatB, Aspartyl/glutamyl-tRNA(Asn/Gln) amidotransferase subunit B (B0RGB2; by sequence model)
- Clostridium acetobutylicum (strain ATCC 824 / DSM 792 / JCM 1419 / IAM 19013 / LMG 5710 / NBRC 13948 / NRRL B-527 / VKM B-1787 / 2291 / W): gatB2, Aspartyl/glutamyl-tRNA(Asn/Gln) amidotransferase subunit B-2 (Q97EX9; by sequence model); gatB1, Aspartyl/glutamyl-tRNA(Asn/Gln) amidotransferase subunit B-1 (Q97FQ8; by sequence model)
- Clostridium beijerinckii (strain ATCC 51743 / NCIMB 8052) (Clostridium acetobutylicum): gatB, Aspartyl/glutamyl-tRNA(Asn/Gln) amidotransferase subunit B (A6LVB6; by sequence model)
- Clostridium botulinum (strain 657 / Type Ba4): gatB, Aspartyl/glutamyl-tRNA(Asn/Gln) amidotransferase subunit B (C3KU96; by sequence model)
- Clostridium botulinum (strain ATCC 19397 / Type A): gatB, Aspartyl/glutamyl-tRNA(Asn/Gln) amidotransferase subunit B (A7FYL2; by sequence model)
- Clostridium botulinum (strain Alaska E43 / Type E3): gatB, Aspartyl/glutamyl-tRNA(Asn/Gln) amidotransferase subunit B (B2UZ27; by sequence model)
- Clostridium botulinum (strain Eklund 17B / Type B): gatB, Aspartyl/glutamyl-tRNA(Asn/Gln) amidotransferase subunit B (B2TJ00; by sequence model)
- Clostridium botulinum (strain Hall / ATCC 3502 / NCTC 13319 / Type A): gatB, Aspartyl/glutamyl-tRNA(Asn/Gln) amidotransferase subunit B (A5I6Z2; by sequence model)
- Clostridium botulinum (strain Kyoto / Type A2): gatB, Aspartyl/glutamyl-tRNA(Asn/Gln) amidotransferase subunit B (C1FLD8; by sequence model)
- Clostridium botulinum (strain Langeland / NCTC 10281 / Type F): gatB, Aspartyl/glutamyl-tRNA(Asn/Gln) amidotransferase subunit B (A7GIK1; by sequence model)
- Clostridium botulinum (strain Loch Maree / Type A3): gatB, Aspartyl/glutamyl-tRNA(Asn/Gln) amidotransferase subunit B (B1L1G8; by sequence model)
- Clostridium botulinum (strain Okra / Type B1): gatB, Aspartyl/glutamyl-tRNA(Asn/Gln) amidotransferase subunit B (B1INF6; by sequence model)
- Clostridium kluyveri (strain ATCC 8527 / DSM 555 / NBRC 12016 / NCIMB 10680 / K1): gatB, Aspartyl/glutamyl-tRNA(Asn/Gln) amidotransferase subunit B (A5N2W5; by sequence model)
- Clostridium kluyveri (strain NBRC 12016): gatB, Aspartyl/glutamyl-tRNA(Asn/Gln) amidotransferase subunit B (B9DWL7; by sequence model)
- Clostridium novyi (strain NT): gatB, Aspartyl/glutamyl-tRNA(Asn/Gln) amidotransferase subunit B (A0Q2P9; by sequence model)
- Clostridium tetani (strain Massachusetts / E88): gatB, Aspartyl/glutamyl-tRNA(Asn/Gln) amidotransferase subunit B (Q891I2; by sequence model)
- Coprothermobacter proteolyticus (strain ATCC 35245 / DSM 5265 / OCM 4 / BT): gatB, Aspartyl/glutamyl-tRNA(Asn/Gln) amidotransferase subunit B (B5Y6U9; by sequence model)
- Corynebacterium diphtheriae (strain ATCC 700971 / NCTC 13129 / Biotype gravis): gatB, Aspartyl/glutamyl-tRNA(Asn/Gln) amidotransferase subunit B (P61342; by sequence model)
- Corynebacterium efficiens (strain DSM 44549 / YS-314 / AJ 12310 / JCM 11189 / NBRC 100395): gatB, Aspartyl/glutamyl-tRNA(Asn/Gln) amidotransferase subunit B (Q8FPY5; by sequence model)
- Corynebacterium glutamicum (strain ATCC 13032 / DSM 20300 / JCM 1318 / BCRC 11384 / CCUG 27702 / LMG 3730 / NBRC 12168 / NCIMB 10025 / NRRL B-2784 / 534): gatB, Aspartyl/glutamyl-tRNA(Asn/Gln) amidotransferase subunit B (Q8NR05; by sequence model)
- Corynebacterium glutamicum (strain R): gatB, Aspartyl/glutamyl-tRNA(Asn/Gln) amidotransferase subunit B (A4QDM0; by sequence model)
- Corynebacterium jeikeium (strain K411): gatB, Aspartyl/glutamyl-tRNA(Asn/Gln) amidotransferase subunit B (Q4JUN0; by sequence model)
- Coxiella burnetii (strain CbuG_Q212) (Coxiella burnetii (strain Q212)): gatB, Aspartyl/glutamyl-tRNA(Asn/Gln) amidotransferase subunit B (B6IZ24; by sequence model)
- Coxiella burnetii (strain CbuK_Q154) (Coxiella burnetii (strain Q154)): gatB, Aspartyl/glutamyl-tRNA(Asn/Gln) amidotransferase subunit B (B6J4H6; by sequence model)
- Coxiella burnetii (strain Dugway 5J108-111): gatB, Aspartyl/glutamyl-tRNA(Asn/Gln) amidotransferase subunit B (A9KBI1; by sequence model)
- Coxiella burnetii (strain RSA 331 / Henzerling II): gatB, Aspartyl/glutamyl-tRNA(Asn/Gln) amidotransferase subunit B (A9N8Z5; by sequence model)
- Coxiella burnetii (strain RSA 493 / Nine Mile phase I): gatB, Aspartyl/glutamyl-tRNA(Asn/Gln) amidotransferase subunit B (Q83BM8; by sequence model)
- Crocosphaera subtropica (strain ATCC 51142 / BH68) (Cyanothece sp. (strain ATCC 51142)): gatB, Aspartyl/glutamyl-tRNA(Asn/Gln) amidotransferase subunit B (B1WYK7; by sequence model)
- Cupriavidus metallidurans (strain ATCC 43123 / DSM 2839 / NBRC 102507 / CH34) (Ralstonia metallidurans): gatB, Aspartyl/glutamyl-tRNA(Asn/Gln) amidotransferase subunit B (Q1LSE4; by sequence model)
- Cupriavidus necator (strain ATCC 17699 / DSM 428 / KCTC 22496 / NCIMB 10442 / H16 / Stanier 337) (Ralstonia eutropha): gatB, Aspartyl/glutamyl-tRNA(Asn/Gln) amidotransferase subunit B (Q0KFG1; by sequence model)
- Cupriavidus pinatubonensis (strain JMP 134 / LMG 1197) (Cupriavidus necator (strain JMP 134)): gatB, Aspartyl/glutamyl-tRNA(Asn/Gln) amidotransferase subunit B (Q477I0; by sequence model)
- Cupriavidus taiwanensis (strain DSM 17343 / BCRC 17206 / CCUG 44338 / CIP 107171 / LMG 19424 / R1) (Ralstonia taiwanensis (strain LMG 19424)): gatB, Aspartyl/glutamyl-tRNA(Asn/Gln) amidotransferase subunit B (B2AG22; by sequence model)
- Cutibacterium acnes (strain DSM 16379 / KPA171202) (Propionibacterium acnes): gatB, Aspartyl/glutamyl-tRNA(Asn/Gln) amidotransferase subunit B (Q6A8P4; by sequence model)
- Dechloromonas aromatica (strain RCB): gatB, Aspartyl/glutamyl-tRNA(Asn/Gln) amidotransferase subunit B (Q47JV2; by sequence model)
- Dehalococcoides mccartyi (strain ATCC BAA-2266 / KCTC 15142 / 195) (Dehalococcoides ethenogenes (strain 195)): gatB, Aspartyl/glutamyl-tRNA(Asn/Gln) amidotransferase subunit B (Q3Z6A1; by sequence model)
- Dehalococcoides mccartyi (strain CBDB1): gatB, Aspartyl/glutamyl-tRNA(Asn/Gln) amidotransferase subunit B (Q3ZW41; by sequence model)
- Deinococcus deserti (strain DSM 17065 / CIP 109153 / LMG 22923 / VCD115): gatB, Aspartyl/glutamyl-tRNA(Asn/Gln) amidotransferase subunit B (C1CZY8; by sequence model)
- Desulfatibacillum aliphaticivorans: gatB, Aspartyl/glutamyl-tRNA(Asn/Gln) amidotransferase subunit B (B8FJV3; by sequence model)
- Desulfotalea psychrophila (strain LSv54 / DSM 12343): gatB, Aspartyl/glutamyl-tRNA(Asn/Gln) amidotransferase subunit B (Q6AQD0; by sequence model)
- Desulfovibrio desulfuricans (strain ATCC 27774 / DSM 6949 / MB): gatB, Aspartyl/glutamyl-tRNA(Asn/Gln) amidotransferase subunit B (B8J0A8; by sequence model)
- Dichelobacter nodosus (strain VCS1703A): gatB, Aspartyl/glutamyl-tRNA(Asn/Gln) amidotransferase subunit B (A5EW27; by sequence model)
- Dinoroseobacter shibae (strain DSM 16493 / NCIMB 14021 / DFL 12): gatB, Aspartyl/glutamyl-tRNA(Asn/Gln) amidotransferase subunit B (A8LI95; by sequence model)
- Ectopseudomonas mendocina (strain ymp) (Pseudomonas mendocina): gatB, Aspartyl/glutamyl-tRNA(Asn/Gln) amidotransferase subunit B (A4XQK5; by sequence model)
- Ehrlichia canis (strain Jake): gatB, Aspartyl/glutamyl-tRNA(Asn/Gln) amidotransferase subunit B (Q3YSJ0; by sequence model)
- Ehrlichia chaffeensis (strain ATCC CRL-10679 / Arkansas): gatB, Aspartyl/glutamyl-tRNA(Asn/Gln) amidotransferase subunit B (Q2GG24; by sequence model)
- Ehrlichia ruminantium (strain Gardel): gatB, Aspartyl/glutamyl-tRNA(Asn/Gln) amidotransferase subunit B (Q5FHD2; by sequence model)
- Ehrlichia ruminantium (strain Welgevonden): gatB, Aspartyl/glutamyl-tRNA(Asn/Gln) amidotransferase subunit B (Q5HBP2; by sequence model)
- Ehrlichia sennetsu (strain ATCC VR-367 / Miyayama) (Neorickettsia sennetsu): gatB, Aspartyl/glutamyl-tRNA(Asn/Gln) amidotransferase subunit B (Q2GEW1; by sequence model)
